Oxygen 93 percent (USP)
KEGG drug D05315

[Efficacy]
Medical gases

[Classification]
Anatomical Therapeutic Chemical (ATC) classification > V VARIOUS > V03 ALL OTHER THERAPEUTIC PRODUCTS > V03A ALL OTHER THERAPEUTIC PRODUCTS > V03AN Medical gases > V03AN01 Oxygen

[Comment]
ATC code: V03AN01
Chemical structure group: DG01164
Product (DG01164): D00003<JP/US>

[Cross-references]
PubChem: 47207013
